ME3 (Homo sapiens): relations recorded in Recon X
These relations were computed from reaction records, so a cited paper may support only one of the underlying steps.

ME3 catalyses a step that follows the step catalysed by FASN [PMID 1993674, 4424886, 4441366, 5099217, 8329439, 10585886 and 3 more]; FH [PMID 409634, 1993674, 7818469, 8200987, 14596586, 16774737 and 9 more]; MDH2 [PMID 1993674, 9933076, 15565635, 20167786]; SLC25A10 [PMID 1993674, 4441366, 7818469, 10585886, 14596586, 14598172 and 4 more]; SLC25A11 [PMID 1993674, 4687397, 7818469, 8597574, 14596586, 14598172 and 7 more].
ME3 catalyses a step that precedes the step catalysed by ALDH4A1 [PMID 454616, 1993674, 2088925, 15663181]; CTPS1 [PMID 1296212, 1993674, 3003500, 4762917, 4797019, 4822504 and 2 more]; CTPS2 [PMID 1296212, 1993674, 3003500, 4762917, 4797019, 4822504 and 2 more]; DLD [PMID 1993674, 7818469, 12372595, 12651851, 14596586, 16436377 and 5 more]; LDHA [PMID 1993674, 9927705, 11276087, 15987839]; PC [PMID 1993674, 4826475, 6548474, 7818469, 9585002, 10229653 and 10 more]; PDHA1 [PMID 1993674, 7818469, 12372595, 12651851, 14596586, 16436377 and 5 more]; PDHA2 [PMID 1993674, 7818469, 12372595, 12651851, 14596586, 16436377 and 5 more]; PDHB [PMID 1993674, 7818469, 12372595, 12651851, 14596586, 16436377 and 5 more]; PDHX [PMID 1993674, 7818469, 12372595, 12651851, 14596586, 16436377 and 5 more].
ME3 controls consumption of (S)-malate(2-) [PMID 1993674, 7818469, 14596586, 23284632, 25594249, 33572903 and 1 more].
ME3 controls production of pyruvate [PMID 1993674, 7818469, 14596586, 23284632, 25594249, 33572903 and 1 more].